Possible Homo sapiens genes, matched automatically to the figure's text: TCF3, TCF7L1, CRK, MAPK14, MAPK1, AIMP2, GRAP2, AHSA1, POLDIP2, MAPK11, MAPK12, MAPK13, JUN, EPHB2, MAPK3, MMP9

Caption: A working model for the control of MMP-9 gene expression in cancer cells via galectin-7. De novo expression of galectin-7 in cancer cells by the GOF pathway leads to accumulation of intracellular galectin-7 (1). Intracellular galectin-7 translocates directly to the nucleus to trigger MMP-9 gene expression (5) or be released by cancer cells in the extracellular tumor microenvironment (2). Once outside cancer cells, extracellular galectin-7 can bind and activate glycoreceptor-mediated signaling pathways that lead to MMP-9 gene expression (3). Such a mechanism can be activated in adjacent cancer cells or in the same cell following an autocrine mechanism (4).
Paper: Towards a Better Understanding of the Relationships between Galectin-7, p53 and MMP-9 during Cancer Progression. Yves St-Pierre. Biomolecules. 2021 Jun;11(6):879. PMC8231854, F3
Pathway figure: Towards a Better Understanding of the Relationships between Galectin-7, p53 and MMP-9 during Cancer Progression
